Caption: The possible mechanism of BAMPs in antifungal, antiviral, and anticancer activities. (A) The antifungal activity of BAMPs. The antifungal mechanisms of BAMPs are divided into the following categories: (a) BAMPs destroy the membrane permeability through electrostatic interaction with the membrane surface. (b) BAMPs affect membrane structure or in vivo signaling pathways by interacting with lipids such as phospholipids and sphingolipids on fungal membranes. (c) BAMPs interact with fungal cell wall components such as glucan and chitin, thus inhibiting cell wall formation and pathogen growth. (d) BAMPs act on intracellular targets and participate in cellular signaling pathways, including ROS production, programmed cell death, cell cycle arrest, autophagy, the CWI (cell wall integrity) pathway, the MAPK pathway, and so on. (B) The antiviral activity of BAMPs. The replication cycle of the virus during infection is roughly divided into four steps: (a) By recognition and binding to receptors, viruses attach to and fuse with the host membrane. (b) Virus uncoating and release of nucleic acid. (c) Viral genome replication and protein synthesis. (d) Assembly and release of virus particles. During virus replication, BAMPs inhibit virus proliferation and transmission by destroying virus envelope, inhibiting the interaction between capsid proteins with host cell surface receptors, blocking the expression of virus gene, and preventing the assembly and release of virus particles. (C) The anticancer activity of BAMPs. Obvious differences exist in normal and tumor cells, including the charge and receptors on the membrane. On the one hand, BAMPs can especially kill cancer through membrane dissolution; on the other hand, BAMPs regulate angiogenesis, apoptosis, autophagy, cell cycle, and other biological processes which are critical to tumor proliferation and migration after binding to receptors.
Paper: Short Peptides Make a Big Difference: The Role of Botany-Derived AMPs in Disease Control and Protection of Human Health. Xiumei Luo, et al. Int J Mol Sci. 2021 Nov;22(21):11363. PMC8583512, F2
Pathway figure: Short Peptides Make a Big Difference: The Role of Botany-Derived AMPs in Disease Control and Protection of Human Health
